Reaction: PMF [side 1] + methylamine [side 1] = PMF [side 2] + methylamine [side 2]
Mass and charge balanced. Transport between compartments.

The same reaction in each source database:
- BiGG: H+ [cytosol] + Methylamine [cytosol] = H+ [extracellular] + Methylamine [extracellular]
- ModelSEED: H+ [outside] + Methanamine [outside] = H+ [inside] + Methanamine [inside]

Names: Monomethylamine symport; MMAt; Methylamine transport in via proton symport

Source identifiers: BiGG MMAt, ModelSEED rxn05704
MetaNetX MNXR134993
